ARMC10 (Homo sapiens): relations recorded in PhosphoSitePlus

ARMC10 has its phosphorylation controlled by PRKAA2 [PMID 20068231, 20164059, 20166139, 22617229, 23186163, 23312004 and 9 more].